Il3 (MGI:MGI:96552)
Organism: Mus musculus
Type: Gene Ontology causal activity model

Annotated activities:
- Il3 has cytokine activity; occurs in mast cell [direct assay: PMID 10872802, PMID 12714518]
- Il3 has cytokine activity [direct assay: PMID 7519779]
- Il3 has cytokine activity; occurs in myeloid lineage restricted progenitor cell [direct assay: PMID 1350248]
- Il3 has cytokine activity; occurs in B cell [direct assay: PMID 10872802, PMID 7736574]
- Il3 has cytokine activity; occurs in pro-B cell [direct assay: PMID 14967141]
- Il3 has cytokine activity; occurs in granulocyte monocyte progenitor cell [direct assay: PMID 10652277]
- Il3 has growth factor activity; occurs in mast cell [direct assay: PMID 12714518]
- Il3 has growth factor activity; occurs in pro-B cell [direct assay: PMID 7957045]
- Il3 has interleukin-3 receptor binding; input Il3ra [physical interaction: PMID 19109256]
- Il3 acts causally upstream of or within activation of Janus kinase activity [direct assay: PMID 8378315]
- Il3 acts causally upstream of or within positive regulation of peptidyl-tyrosine phosphorylation [direct assay: PMID 10872802, PMID 7519779]
- Il3 acts causally upstream of or within positive regulation of JNK cascade [direct assay: PMID 14967141]
- Il3 acts causally upstream of or within positive regulation of protein phosphorylation [direct assay: PMID 14967141]
- Il3 acts causally upstream of or within cytokine-mediated signaling pathway [direct assay: PMID 7519779]
- Il3 acts causally upstream of or within positive regulation of cell population proliferation [direct assay, genetic interaction: PMID 1350248, PMID 7690439, PMID 7736574, PMID 7957045]
- Il3 acts causally upstream of or within negative regulation of apoptotic process [direct assay: PMID 10652277, PMID 7736574]
- Il3 acts causally upstream of or within myeloid cell apoptotic process (occurs in myeloid cell) [direct assay: PMID 9202146]
- Il3 acts causally upstream of or within extrinsic apoptotic signaling pathway in absence of ligand [direct assay: PMID 11527400]
- Il3 acts causally upstream of or within positive regulation of mast cell proliferation [direct assay: PMID 15947484]
- Il3 acts causally upstream of or within monocyte differentiation [genetic interaction: PMID 19109256]
- Il3 acts causally upstream of or within regulation of gene expression (occurs in bone marrow; occurs in common myeloid progenitor; input Fas) [direct assay: PMID 9697835]
- Il3 acts causally upstream of or within extrinsic apoptotic signaling pathway in absence of ligand (occurs in pro-B cell) [direct assay: PMID 14967141]
- Il3 acts causally upstream of or within protein dephosphorylation (input Bad) [direct assay: PMID 12944463]
- Il3 acts causally upstream of or within positive regulation of myeloid leukocyte differentiation [genetic interaction: PMID 7690439]
- Il3 acts causally upstream of or within negative regulation of mast cell apoptotic process [direct assay: PMID 12714518]
- Il3 acts causally upstream of or within interleukin-3-mediated signaling pathway [direct assay: PMID 19109256]
- Il3 acts causally upstream of or within response to hypoxia [genetic interaction: PMID 17437992]
- Il3 acts causally upstream of or within regulation of cell growth [genetic interaction: PMID 19109256]
- Il3 acts causally upstream of or within regulation of glycolytic process [genetic interaction: PMID 17437992]
- Il3 acts causally upstream of or within negative regulation of autophagy [direct assay: PMID 15680329]
Other statements:
- Il3 (located in extracellular region) [direct assay: PMID 7690439]